Candidate Homo sapiens genes, from OCR of the figure and alias matching: MYOD1, CDK4, CDK6, TP53, CDKN1A, RB1, E2F1, CDK2, CCNE2, DNMT1, FOXO3, MLH1, GADD45A, PCNA, CCNB2, CDC25C, XRCC4, XRCC5, SFN, JUN, PTEN, BNIP3, BAX, CASP9, APAF1, CASP3, TNF, STAT1, BIRC5

Caption: (A) Changes in gene expression in the G1/S cell-cycle phase; (B) changes in gene expression in the G2/M cell-cycle phase and DNA repair; (C) changes in gene expression in apoptosis and inflammatory pathways. Symbols indicate up-regulation (↑) and down-regulation (↓) in mRNA expression as derived from array analysis, and signaling pathway interruption (×). Note: this Figure is reproduced with permission from []. Copyright Vergara-Castañeda et al., 2012.
Paper: Common Beans and Their Non-Digestible Fraction: Cancer Inhibitory Activity—An Overview. Rocio Campos-Vega, et al. Foods. 2013 Sep;2(3):374-392. PMC5302293, Figure 1
Pathway figure: Cell-cycle and DNA repair
